Organism: Homo sapiens
Source: HGNC, mainclass

Members (12):
1. EMSY, GATAD1, HDAC1, HDAC2, KDM5A, MORF4L1, MORF4L2, PHF12, RBBP4, RBBP7, SIN3A, SIN3B

Category: EMSY complex